3,4-dihydroxy-5-all-trans-decaprenylbenzoate (cpd25894) in ModelSEED biochemistry

formula C57H85O4, charge -1, mass 834.0; SMILES CC(C)=CCC/C(C)=C/CC/C(C)=C/CC/C(C)=C/CC/C(C)=C/CC/C(C)=C/CC/C(C)=C/CC/C(C)=C/CC/C(C)=C/CC/C(C)=C/Cc1cc(C(=O)[O-])cc(O)c1O; InChIKey HGWUGDIATLOPBN-BHZQGFRMSA-M

Synonyms: 3,4-dihydroxy-5-decaprenylbenzoate; 3-(3,7,11,15,19,23,27,31,35,39-decamethyltetracosa-2,6,10,14,18,22,26,30,34,38-decaenyl)-4,5-dihydroxybenzoate; 3-(3,7,11,15,19,23-decamethyltetracosa-2,6,10,14,18,22-hexaenyl) -4,5-dihydroxy-benzoic acid; 3-[(2E,6E,10E,14E,18E,22E,26E,30E,34EE)-3,7,11,15,19,23,27,31,35,39-decamethyltetraconta-2,6,10,14,18,22,26,30,34,38-decaen-1-yl]-4,5-dihydroxybenzoate; 3-decaprenyl-4,5-dihydroxybenzoate; all-trans-3,4-dihydroxy-5-decaprenylbenzoate; all-trans-3-decaprenyl-4,5-dihydroxybenzoate

MetaCyc CPD-9895; ChEBI 62793

Formed in:
- NADPH + O2 + H+ + 3-decaprenyl-4-hydroxybenzoate => H2O + NADP + 3,4-dihydroxy-5-all-trans-decaprenylbenzoate (rxn25476, EC 1.14.13.-)
Consumed in:
- S-Adenosyl-L-methionine + 3,4-dihydroxy-5-all-trans-decaprenylbenzoate <=> S-Adenosyl-homocysteine + H+ + 3-(3,7,11,15,19,23-decamethyltetracosa-2,6,10,14,18,22-hexaenyl) -4-hydroxy-5-methoxy-benzoic acid (rxn22115, EC 2.1.1.114)